SSB2 (SGD:S000005153)
GO-CAM causal activity model. Organism: Saccharomyces cerevisiae S288C.

Annotated activities:
- SSB2 has ATP hydrolysis activity [direct assay: PMID 9860955]
- SSB2 acts in rRNA processing [genetic interaction: PMID 20368619]
- SSB2 acts in ribosomal subunit export from nucleus [genetic interaction: PMID 20368619]
- SSB2 acts in 'de novo' cotranslational protein folding [direct assay: PMID 9670014]
- SSB2 acts in cytoplasmic translation [mutant phenotype, physical interaction: PMID 1394434]
- SSB2 acts in protein import into mitochondrial matrix [genetic interaction: PMID 42538864]
- SSB2 acts in regulation of translational fidelity [mutant phenotype: PMID 15456889]
- SSB2 acts in cellular response to glucose starvation [genetic interaction: PMID 19723765]
- SSB2 acts in translational frameshifting [mutant phenotype: PMID 16607023]
- SSB2 has obsolete unfolded protein binding [direct assay: PMID 9670014]
Other statements:
- SSB2 (located in cytoplasm) [high throughput direct assay: PMID 11914276]
- SSB2 (located in cytoplasmic stress granule) [high throughput direct assay: PMID 26777405]
- SSB2 (located in plasma membrane) [high throughput direct assay: PMID 16622836]